Pathway figure: Comparison of C1 assimilation pathways in isocitrate lyase-negative (ICL−; A), proposed from this study, and positive (ICL+; B) serine cycle methylotrophs
Paper: Demonstration of the ethylmalonyl-CoA pathway by using 13C metabolomics. Rémi Peyraud, et al. Proc Natl Acad Sci U S A. 2009 Mar 24;106(12):4846-4851. PMC2660752, F7

Caption: Comparison of C1 assimilation pathways in isocitrate lyase-negative (ICL−; A), proposed from this study, and positive (ICL+; B) serine cycle methylotrophs. Note than CO2 is derived from methanol, and therefore the overall carbon balance is the same in the 2 organisms: 3 methanol→1 C3.
